Dhfr (MGI:MGI:94890)
GO-CAM causal activity model. Organism: Mus musculus.

Annotated activities:
- Dhfr has dihydrofolate reductase activity [PMID 14667810]